TPRX1 (Homo sapiens): relations recorded in Comparative Toxicogenomics Database
Gene-to-gene relations here were derived automatically, often by joining two papers through a shared chemical. They need not mean that one gene acts on the other.

TPRX1 is affected by CGP 52608 [PMID 28238834]; aristolochic acid A [PMID 33212167].
TPRX1 is in a complex with RORA.